Automatic matches of the figure's words to Homo sapiens gene names (unchecked): ATF6, TRAF6, XBP1, TRAF2, IL1B

Caption: The model of ER stress-associated inflammation. Accumulation of misfolded proteins, genetic mutations of ER stress molecules, or pharmacological compounds cause ER stress, which triggers the activation of three major UPR sensors: IRE1α, PERK, and ATF6. Activation of IRE1 pathway leads to the unconventional splicing of XBP-1, which control the transcription of a group of UPR genes including GRP78 and GRP94. The interaction of IRE1 and TRAF2 leads to NF-κB activation, which upregulates survival genes. The signaling and transcription programs initiated by IRE1 and other UPR pathways can restore the ER homeostasis. However, prolonged or unresolved ER stress leads to inflammation. Sustained interaction of IRE1 and TRAF2 leads to NF-κB and JNK activation, which promote inflammatory cytokine production and apoptosis. IRE1 is also involved in ER stress-induced inflammasome activation and IL-1β production, which in turn induces other inflammatory cytokines such as IL-6 and IL-8. In addition, TRAF6 can mediate IRE1 ubiquitination, which is required for TLR mediated optimal inflammatory cytokine production.
Paper: Endoplasmic reticulum stress in hepatic steatosis and inflammatory bowel diseases. Beichu Guo, et al. Front Genet. 2014;5:242. PMC4110625, FIGURE 1
Pathway figure: Model of ER stress-associated inflammation
